YfhP regulon
Bacillus subtilis 168, DBTBS 4.1

Regulator gene: putative membrane hydrolase
Positions: relative to the transcription start

Repressed targets (2):
- yfhP, putative membrane hydrolase: Yamamoto H, et al. (1999): PE RG (during exponential growth)
Operon yfhQ-fabL-sspE
  - yfhQ: Yamamoto H, et al. (1999): PE RG (during exponential growth)
